Membrane Lipid Metabolism in an organism that the file does not name
Subsystem of Published model iZM363, a genome-scale metabolic model of an organism that the file does not name. It holds 6 reactions.
The model file names no subsystems; reactions are grouped by the subsystem or pathway that their identifiers have in BiGG, VMH, KEGG or MetaCyc, so a group may be only a fragment of its pathway.

1. Fatty acid biosynthesis (n-C12:0)
   Acetoacetyl-ACP + 14 H+ + 5 Malonyl-[acyl-carrier protein] + 10 NADPH => 5 ACP + 5 CO2 + Dodecanoyl-ACP (n-C12:0ACP) + 5 H2O + 10 NADP+  (no Compartment)

2. Fatty acid biosynthesis (n-C14:0)
   Acetoacetyl-ACP + 17 H+ + 6 Malonyl-[acyl-carrier protein] + 12 NADPH => 6 ACP + 6 CO2 + 6 H2O + Myristoyl-ACP (n-C14:0ACP) + 12 NADP+  (no Compartment)

3. Fatty acid biosynthesis (n-C14:1)
   Acetoacetyl-ACP + 16 H+ + 6 Malonyl-[acyl-carrier protein] + 11 NADPH => 6 ACP + 6 CO2 + 6 H2O + 11 NADP+ + Cis-tetradec-7-enoyl-[acyl-carrier protein] (n-C14:1)  (no Compartment)

4. Fatty acid biosynthesis (n-C16:0)
   Acetoacetyl-ACP + 20 H+ + 7 Malonyl-[acyl-carrier protein] + 14 NADPH => 7 ACP + 7 CO2 + 7 H2O + 14 NADP+ + Palmitoyl-ACP (n-C16:0ACP)  (no Compartment)

5. Fatty acid biosynthesis (n-C16:1)
   Acetoacetyl-ACP + 19 H+ + 7 Malonyl-[acyl-carrier protein] + 13 NADPH => 7 ACP + 7 CO2 + 7 H2O + Cis-hexadec-9-enoyl-[acyl-carrier protein] (n-C16:1) + 13 NADP+  (no Compartment)

6. Fatty acid biosynthesis (n-C18:1)
   Acetoacetyl-ACP + 22 H+ + 8 Malonyl-[acyl-carrier protein] + 15 NADPH => 8 ACP + 8 CO2 + 8 H2O + 15 NADP+ + Cis-octadec-11-enoyl-[acyl-carrier protein] (n-C18:1)  (no Compartment)